MNXR200795: reaction in the MetaNetX namespace

Reaction: 3 H(+) + 2 NADPH + (1S,8R,14S)-6,9-dioxo-15,17-diazatetracyclo[12.2.2.1(3,7).1(8,12)]icosa-3(20),4,6,10,12(19)-tetraen-7-ide = 2 NADP(+) + (1S,7R,8R,14S)-15,17-diazatetracyclo[12.2.2.1(3,7).1(8,12)]icosa-3(20),12(19)-diene-6,9-dione
Mass and charge balanced.

The same reaction in each source database:
- Rhea 62948: (1S,8R,14S)-6,9-dioxo-15,17-diazatetracyclo[12.2.2.1(3,7).1(8,12)]icosa-3(20),4,6,10,12(19)-tetraen-7-ide + 2 NADPH + 3 H(+) = (1S,7R,8R,14S)-15,17-diazatetracyclo[12.2.2.1(3,7).1(8,12)]icosa-3(20),12(19)-diene-6,9-dione + 2 NADP(+)
